Beta1 adrenergic receptor signaling pathway

Organism: multiple species (generic pathway)
Source: PANTHER Pathway P04377

No pathway definition

Outcomes:
- Heart Rate: activated by: Ca2+
- muscle contraction: activated by: Ca2+

Steps (the source gives no order; links and order are inferred where one step's product is used by another):

Step 1. Transport
NE [synaptic vesicle] => NE
Activated by: SNARE COMPLEX [synaptic vesicle]
Where:
  SNARE COMPLEX: family of Homo sapiens VAMP2, SNAP25, VAMP8, STX3, SNAP29, VAMP3, SNAP23, VAMP1; Anopheles gambiae 1281784; Arabidopsis thaliana SNAP30, SNAP33, SNAP29; Aspergillus nidulans FGSC A4 ANIA_08769; Bos taurus VAMP8, VAMP2, SNAP25, VAMP3, VAMP1; Caenorhabditis briggsae A0AAE9JL12; Caenorhabditis elegans snb-1, snap-29, aex-4, ric-4; Canis lupus familiaris VAMP8; Danio rerio vamp2, snap25a, snap25b, stx3b, vamp8; Drosophila melanogaster Snap29, Snap24, Snap25, nSyb, Syb; Gallus gallus SNAP25; Macaca mulatta SNAP25, STX3, SNAP29, SNAP23, VAMP8, VAMP2; Monodelphis domestica STX3, F6XYX9, SNAP25; Mus musculus Snap23, Snap25, Vamp1, Snap29, Vamp8, Vamp3, Vamp2, Stx3; Ornithorhynchus anatinus SNAP25; Pan troglodytes VAMP2, SNAP25, SNAP29, SNAP23, STX3, VAMP3; Rattus norvegicus Vamp8, Vamp1, Vamp3, Snap29, Stx3, Vamp2; Saccharomyces cerevisiae S288C SNC1, SNC2; Schizosaccharomyces pombe 972h- syb1; Strongylocentrotus purpuratus GeneID_373401
Leads to: step 2

Step 2. Heterodimer association
Complex (GDP/G-Protein/_brBetasub_1) [cytosol] + NE => Complex (GDP/G-Protein/_brBetasub_1/NE) [cytosol]
Where:
  Complex (GDP/G-Protein/_brBetasub_1) = complex of G-Protein, Beta1, GDP
  G-Protein: family of Homo sapiens GNB3, GNB2, GNG5, GNG2, GNAL, GNG3, GNG10, GNG12, GNB1, GNG7, GNG8, GNB5, GNGT2, GNB4, GNG4; Anopheles gambiae 1276580, AGAP005912, AGAP005911, 1277119, 1281667; Arabidopsis thaliana GB1; Aspergillus nidulans FGSC A4 sfaD; Bos taurus GNG7, GNG2, GNG5, GNB2, GNB1, GNGT2, GNG10, GNB3, GNG3, GNB4, GNG8, GNG4, GNG12; Branchiostoma floridae LOC118430472; Caenorhabditis elegans gpb-1, gsa-1, gpb-2; Canis lupus familiaris LOC119877015, GNG8, GNG3, A0A8I3PWP4, GNB4, GNB1; Cryptococcus deneoformans JEC21 CND03830; Danio rerio gnb3a, gnb1b, gnb1a, gnb5a, gng7, gng5, gnb3b, gnb5b, gng3, gnal, gngt2a, gnb4a; Dictyostelium discoideum gpbA; Dictyostelium purpureum DICPUDRAFT_93216; Drosophila melanogaster Galphas, Gbeta13F, Galphaf, Gbeta5, Gbeta76C; Gallus gallus GNB1, GNB4, GNAL, RCJMB04_22c19, GNG5; Ixodes scapularis Gbeta13F; Macaca mulatta LOC694289, GNG4, GNB4, GNG2, GNG7, GNB3, GNB5, GNG5, GNG12, GNB1; Monodelphis domestica GNG3, GNG8, GNG4, GNB1, GNB4, GNB3, GNG12, A0A5F8HKY5, GNAL, A0A5F8GE23, GNG10; Mus musculus Gnal, Gng12, Gnb5, Gng4, Gnb3, Gng8, Gnb2, Gnb4, Gnb1, Gng3, Gng5, Gng10, Gnas, Gngt2, Gng7, Gng2; Neurospora crassa OR74A gnb-1; Ornithorhynchus anatinus GNB1, GNG5, GNG4, GNG2, GNAS, GNG7, GNB4; Pan troglodytes GNG4, GNG10, GNB3, GNB2, GNG3, GNB4, GNG12, GNG5, GNB5; Rattus norvegicus Gng5, Gng7, Gnb3, Gng12, Gnb1, Gnb2, Gng3, Gng8; Saccharomyces cerevisiae S288C STE4; Schizosaccharomyces pombe 972h- git5; Sclerotinia sclerotiorum 1980 UF-70 SS1G_03482; Xenopus tropicalis gng3, gng7, gng2
  Beta1: family of Homo sapiens ADRB1; Bos taurus ADRB1; Mus musculus Adrb1; Pan troglodytes ADRB1; Rattus norvegicus Adrb1
  Complex (GDP/G-Protein/_brBetasub_1/NE) = complex of G-Protein, Beta1, NE, GDP
Leads to: step 3

Step 3. Dissociation
GTP + Complex (GDP/G-Protein/_brBetasub_1/NE) => GDP + Complex (Beta1/NE) + Complex (GTP/G-Protein) {active}
Location: cytosol
Where:
  Complex (Beta1/NE) = complex of Beta1, NE
  Complex (GTP/G-Protein) {active} = complex of G-Protein, GTP
Leads to: step 4

Step 4. State transition
AC => AC {active}
Location: cytosol
Catalysed by: Complex (GTP/G-Protein) {active}
Where:
  AC: family of Homo sapiens ADCY7, ADCY2; Bos taurus ADCY2, ADCY7; Macaca mulatta ADCY2, ADCY7; Monodelphis domestica ADCY2; Mus musculus Adcy7, Adcy2; Ornithorhynchus anatinus ADCY2; Pan troglodytes ADCY7; Rattus norvegicus Adcy2, Adcy7
Leads to: step 5

Step 5. State transition
ATP => cAMP
Location: cytosol
Catalysed by: AC {active}
Leads to: step 6

Step 6. State transition
PKA => PKA {active}
Location: cytosol
Catalysed by: cAMP
Where:
  PKA: family of Homo sapiens PRKAR2B, PRKAR2A, PRKX, PRKACB, PRKACA, PRKACG; Anopheles gambiae AGAP001384, AGAP004940, AGAP008039; Bos taurus PRKAR2A, PRKACA, PRKACB, PRKAR2B; Caenorhabditis elegans kin-1; Canis lupus familiaris PRKAR2B, PRKAR2A, PRKACA; Danio rerio prkacab, prkacbb; Dictyostelium discoideum pkaC; Drosophila melanogaster Pka-C1, Pka-C3, Pka-R2; Leishmania major PKAC1, LMJF_35_4010, LMJF_35_3960; Macaca mulatta PRKACA, PRKAR2A, PRKX, PRKACB, PRKACG, PRKAR2B; Monodelphis domestica PRKACA; Mus musculus Prkar2a, Prkacb, Prkaca, Prkar2b, Prkx; Pan troglodytes PRKAR2A, PRKAR2B, PRKACG, PRKY, PRKACA, PRKACB; Rattus norvegicus Prkar2a, Prkx, Prkaca, Prkar2b, Prkacb
Leads to: step 7, step 9

Step 7. State transition
Ca2+ channel => Ca2+ channel {active}
Location: cytosol
Activated by: PKA {active}
Leads to: step 8

Step 8. Transport
Ca2+ => Ca2+ [cytosol]
Activated by: Ca2+ channel {active} [cytosol]

Step 9. State transition
ER-type Ca2+ channel => ER-type Ca2+ channel {active}
Location: sarcoplasmic reticulum
Activated by: PKA {active} [cytosol]
Leads to: step 10

Step 10. Transport
Ca2+ [sarcoplasmic reticulum] => Ca2+ [cytosol]
Activated by: ER-type Ca2+ channel {active} [sarcoplasmic reticulum]

Participating genes (32): ADCY2, ADCY7, ADRB1, GNAL, GNB1, GNB2, GNB3, GNB4, GNB5, GNG10, GNG12, GNG2, GNG3, GNG4, GNG5, GNG7, GNG8, GNGT2, PRKACA, PRKACB, PRKACG, PRKAR2A, PRKAR2B, PRKX, SNAP23, SNAP25, SNAP29, STX3, VAMP1, VAMP2, VAMP3, VAMP8